A KEGG ortholog group

[Reactions catalysed]
- Dimethylallyl diphosphate + H2O <=> Dimethylallyl phosphate + Orthophosphate (R12896)

[Pathways]
- Riboflavin metabolism (map00740)

[Functional classification]
- Enzymes > 3. Hydrolases > 3.6  Acting on acid anhydrides > 3.6.1  In phosphorus-containing anhydrides > 3.6.1.76  this ortholog

This ortholog is prenyl-diphosphate phosphatase.
KEGG ortholog K25520
EC: 3.6.1.76

[Cross-references]
- COG: COG1443

[References]
- Ishibashi Y et al. Isopentenyl diphosphate/dimethylallyl diphosphate-specific Nudix hydrolase from the methanogenic archaeon Methanosarcina mazei. Biosci Biotechnol Biochem zbab205 (2021) doi:10.1093/bbb/zbab205
